# gef1

Organism: Schizosaccharomyces pombe
Source: Gene Ontology annotations (PomBase)

Targets (1):
- cdc42 (SPAC110.03), Rho family GTPase Cdc42: target of guanyl-nucleotide exchange factor activity, direct assay, PMID 12972551; target of guanyl-nucleotide exchange factor activity, experiment, during or as part of positive regulation of establishment of cell polarity regulating cell shape, PMID 24554432; target of guanyl-nucleotide exchange factor activity, experiment, during or as part of mitotic M phase, regulation of mitotic division septum assembly, PMID 31719163

Regulator gene: SPAC24H6.09, RhoGEF for Cdc42 (Gef1)
